Organism: Homo sapiens

Regulation collected from pathway and interaction resources:
- FOXD3 (Forkhead box protein D3) induces transcription of [this gene product] [TransmiR; PMID 28509407]
- HNF4A (Hepatocyte nuclear factor 4-alpha) induces transcription of [this gene product] [TransmiR; PMID 23775631]

Target: hsa-miR-496
Identifier: MIMAT0002818